dimerization, AHR/ARNT
Key event 944, AOP-Wiki

Level of organisation: Molecular
Cell type: eukaryotic cell
Component: process protein dimerization activity (GO:0046983), object aryl hydrocarbon receptor (PR:000003858), action increased
Component: process protein dimerization activity (GO:0046983), object aryl hydrocarbon receptor nuclear translocator (PR:000004303), action increased
Upstream events: Activation, AhR
Downstream events: Increase, COX-2 expression; reduced dimerization, ARNT/HIF1-alpha; Increase, DNA methyltransferase expression; Increase, slincR expression; increased, Bax expression
Taxa (evidence): chicken (high), zebrafish (high), mouse (high), Coturnix japonica (high), Phasianus colchicus (high), rainbow trout (high), Pagrus major (high), Acipenser fulvescens (high), Acipenser transmontanus (high), Salmo salar (high), Xenopus laevis (high), human (high), Ambystoma mexicanum (high), Microgadus tomcod (high)
Life stages: Embryo (high), Development (high), All life stages (high)
Sex: Unspecific (high)

Part of:
- Aryl hydrocarbon receptor activation leading to early life stage mortality, via increased COX-2 (AOP 21, as key event)
- Aryl hydrocarbon receptor activation leading to early life stage mortality, via reduced VEGF (AOP 150, as key event)
- AhR activation leading to preeclampsia (AOP 151, as key event)
- Embryonic Activation of the AHR leading to Reproductive failure, via epigenetic down-regulation of GnRHR (AOP 310, as key event)
- Aryl hydrocarbon receptor activation leading to early life stage mortality via sox9 repression induced impeded craniofacial development (AOP 455, as key event)
- Aryl hydrocarbon receptor activation leading to early life stage mortality via sox9 repression induced cardiovascular toxicity (AOP 456, as key event)
- Aryl hydrocarbon Receptor (AHR) activation causes Premature Ovarian Insufficiency via Bax mediated apoptosis (AOP 563, as key event)

How it works:
Structure and Function of ARNT
- The aryl hydrocarbon receptor nuclear translocator (ARNT) is a member of the Per-Arnt-Sim (PAS) family of proteins (Gu et al 2000).
- PAS proteins share highly conserved PAS domains (Gu et al 2000).
- PAS proteins act as transcriptional regulators in response to environmental and physiological cues (Gu et al 2000).
- ARNTs have numerous key roles in vertebrates related to responses to developmental and environmental cues.
Isoforms of ARNT:
- Over time ARNT has undergone gene duplication and diversification in vertebrates, which has resulted in three clades of ARNT, namely ARNT1, ARNT2, and ARNT3.
- Each clade can include multiple isoforms and splice variants (Hill et al 2009; Lee et al 2007; Lee et al 2011; Powel & Hahn 2000; Tanguay et al 2000).
- ARNT1s have been demonstrated to function predominantly through heterodimerization with the aryl hydrocarbon receptor (AhR) and hypoxia inducible factor 1 α (HIF1α) (Prasch et al 2004; 2006; Wang et al 1995).
- ARNT2s are believed to function predominantly through heterodimerization with Single Minded (SIM) (Hirose et al 1996).
- ARNT3s, which are also known as ARNT-like (ARNTL), Brain and Muscle ARNT-like-1 (BMAL1), or Morphine Preference 3 (MOP3), are believed to function predominantly through heterodimerization with Circadian Locomotor Output Cycles Kaput (CLOCK) (Gekakis et al 1998).
Roles of ARNTs in mammals:
- ARNT1 functions in normal vascular and hematopoietic development (Kozak et al 1997; Maltepe et al 1997; Abbott & Buckalew 2000).
- ARNT2 functions in development of the hypothalamus and nervous system (Hosoya et al 2001; Keith et al 2001).
- ARNT3 functions in biological rhythms (Gekakis et al 1998).
-
Several isoforms of ARNT have recently been identified in mammalian and aquatic species based on their sequence identity to ARNT. They are grouped into four ARNT types that include: ARNT (HIF-1), ARNT2, BMAL1 (ARNT3, MOP3, JAP3, ARNTL1, TIC), and BMAL2 (ARNT4, ARNTL2, MOP9) (Dougherty et al 2010).
-
Coexpression of ARNT with AhR is crucial for steroid synthesis, secretion, and cellular functions during non-pregnancy, pregnancy, and pseudopregnancy. In ovarian follicles, AhR and ARNT are expressed in the follicular epithelia of primordial and growing follicles, contributing to oocyte maturation and follicular development starting from the primary follicle stage. ARNT also regulates ovarian steroid hormones, such as estradiol and progesterone, impacting ovarian physiology. Knockout studies in mice show that ARNT is essential for embryonic development, with embryos failing to survive beyond day 9.5 due to growth retardation, such findings highlight ARNT's vital role in reproduction and development (Hasan et al 2003, Khorram et al 2002).
Roles of ARNTs in other taxa:
- ARNTs have been demonstrated to have roles in development of the heart, brain, liver, and possibly the peripheral nervous system in zebrafish (Danio rerio) (Hill et al 2009).
- Roles of ARNTs in other taxa have not been sufficiently investigated to date.
Interaction with AHR
- Both ARNT1s and ARNT2s are able to heterodimerize with AhR and interact with dioxin-responsive elements on the DNA in in vitro systems (Hirose et al 1996; Lee et al 2007; Lee et al 2011; Prasch et al 2004).
- Selective knockdown of ARNTs in zebrafish (Danio rerio) demonstrates that ARNT1s, but not ARNT2s, are required for activation of the AhR in vivo (Prasch et al 2004; 2006).
- In limited investigations ARNT3 has not been demonstrated to interact with the AHR either in vivo or in vitro (Jain et al 1998).
Upon ligand binding, the aryl hydrocarbon receptor (AHR) migrates to the nucleus where it dissociates from the cytosolic complex and forms a heterodimer with AHR nuclear translocator (ARNT) (Mimura and Fujii-Kuriyama 2003). The AHR-ARNT complex then binds to a xenobiotic response element (XRE) found in the promoter of an AHR-regulated gene and recruits co-regulators such as CREB binding protein/p300, steroid receptor co-activator (SRC) 1, SRC-2, SRC-3 and nuclear receptor interacting protein 1, leading to induction or repression of gene expression (Fujii-Kuriyama and Kawajiri 2010). Expression levels of several genes, including phase I (e.g. cytochrome P450 (CYP) 1A, CYP1B, CYP2A) and phase II enzymes (e.g. uridine diphosphate glucuronosyl transferase (UDP-GT), glutathione S-transferases (GSTs)), as well as genes involved in cell proliferation (transforming growth factor-beta, interleukin-1 beta), cell cycle regulation (p27, jun-B) and apoptosis (Bax), are regulated through this mechanism (Fujii-Kuriyama and Kawajiri 2010; Giesy et al. 2006; Mimura and Fujii-Kuriyama 2003; Safe 1994).

How it is measured or detected:
AhR/ARNT heterodimerization can be measured in several ways:
1) The active AHR complexed with ARNT can be measured using protein-DNA interaction assays. Two methods are described in detail by Perez-Romero and Imperiale (Perez-Romero and Imperiale 2007). Chromatin immunoprecipitation measures the interaction of proteins with specific genomic regions in vivo. It involves the treatment of cells with formaldehyde to crosslink neighboring protein-protein and protein-DNA molecules. Nuclear fractions are isolated, the genomic DNA is sheared, and nuclear lysates are used in immunoprecipitations with an antibody against the protein of interest. After reversal of the crosslinking, the associated DNA fragments are sequenced. Enrichment of specific DNA sequences represents regions on the genome that the protein of interest is associated with in vivo. Electrophoretic mobility shift assay (EMSA) provides a rapid method to study DNA-binding protein interactions in vitro. This relies on the fact that complexes of protein and DNA migrate through a non-denaturing polyacrylamide gel more slowly than free DNA fragments. The protein-DNA complex components are then identified with appropriate antibodies. The EMSA assay was found to be consistent with the luciferase reporter gene assay (in chicken hepatoma cells dosed with dioxin-like compounds (Heid et al. 2001).
2) Species-specific differences in dimerization and differences in dimerization between ARNT isoform and AhR isoform combinations have been assessed through luciferase reporter gene (LRG) assays utilizing COS-7 cells transfected with expression constructs of AhR and ARNT isoforms of mammals, birds, and fishes (Abnet et al 1999; Bak et al 2013; Doering et al 2014; 2015; Hansson & Hahn 2008; Hirose et al 1996; Karchner et al 1999; Lee et al 2007; Lee et al 2011; Prasch et al 2004; Wirgin et al 2011). However, this method is indirect as it also includes binding of a ligand to the AhR, and interaction of the AhR/ARNT heterodimer with dioxin-responsive elements on the DNA.

Taxonomic applicability:
Taxonomic Presence of ARNT genes:
- ARNTs have been identified in all tetrapods investigated to date (Drutel et al 1996; Hirose et al 1996; Hoffman et al 1991; Lee et al 2007; Lee et al 2011).
- ARNTs have been identified in a great phylogenetic diversity of fishes, including early fishes (Doering et al 2014; 2016).
- ARNT has been identified in investigated invertebrates (Powell-Coffman et al 1998).
Taxonomic Applicability of Heterodimerization of ARNT isoforms with AhR isoforms:
- In mouse (Mus mus) and chicken (Gallus gallus) both the ARNT1 and ARNT2 were capable of heterdimerizing with AHR and interacting with dioxin-responsive elements on the DNA in vitro (Hirose et al 1996; Lee et al 2007; Lee et al 2011; Prasch et al 2004). However, no studies have yet confirmed involvement of both ARNT1 and ARNT2 in vivo.
- In zebrafish, all adverse effects of DLCs so far examined in vivo are mediated solely by ARNT1 based on knockdown studies, although ARNT2 is capable of heterodimerizing with AHR2 and interacting with dioxin-responsive elements on the DNA in vitro (Prasch et al 2004; Prasch et al 2006). In addition to AHRs of zebrafish, AHRs of Atlantic salmon (Salmo salar), Atlantic tomcod (Microgadus tomcod), mummichog, rainbow trout, and red seabream (Pagrus major) have been demonstrated to heterodimerize with ARNT1 in vitro (Abnet et al 1999; Bak et al 2013; Hansson & Hahn 2008; Karchner et al 1999; Wirgin et al 2011), while AHRs of white sturgeon (Acipenser transmontanus), and lake sturgeon (Acipenser fulvescens) have been demonstrated to heterodimerize with ARNT2 in vitro (Doering et al 2014b; 2015b; Prasch et al 2004; 2006).
This mechanism is conserved across species. Mammals possess a single AHR, whereas birds and fish express multiple isoforms, and all three express multiple ARNT isoforms. Not all of the isoforms identified are functionally active. For example, killifish AHR1 and AHR2 are active and display different transcription profiles, whereas zebrafish AHR2 and ARNT2 are active in mediating xenobiotic-mediated toxicity and AHR1 is inactive (Hahn et al. 2006; Prasch et al. 2006).

References:
1. Fujii-Kuriyama, Y., and Kawajiri, K. (2010). Molecular mechanisms of the physiological functions of the aryl hydrocarbon (dioxin) receptor, a multifunctional regulator that senses and responds to environmental stimuli. Proc. Jpn. Acad. Ser. B Phys. Biol. Sci. 86(1), 40-53.
2. Giesy, J. P., Kannan, K., Blankenship, A. L., Jones, P. D., and Newsted, J. L. (2006). Toxicology of PCBs and related compounds. In Endocrine Disruption Biological Bases for Health Effects in Wildlife and Humans (D.O.Norris and J.A.Carr, Eds.), pp. 245-331. Oxford University Press, New York.
3. Hahn, M. E., Karchner, S. I., Evans, B. R., Franks, D. G., Merson, R. R., and Lapseritis, J. M. (2006). Unexpected diversity of aryl hydrocarbon receptors in non-mammalian vertebrates: insights from comparative genomics. J. Exp. Zool. A Comp Exp. Biol. 305(9), 693-706.
4. Heid, S. E., Walker, M. K., and Swanson, H. I. (2001). Correlation of cardiotoxicity mediated by halogenated aromatic hydrocarbons to aryl hydrocarbon receptor activation. Toxicol. Sci 61(1), 187-196.
5. Mimura, J., and Fujii-Kuriyama, Y. (2003). Functional role of AhR in the expression of toxic effects by TCDD. Biochimica et Biophysica Acta - General Subjects 1619(3), 263-268.
6. Perez-Romero, P., and Imperiale, M. J. (2007). Assaying protein-DNA interactions in vivo and in vitro using chromatin immunoprecipitation and electrophoretic mobility shift assays. Methods Mol. Med. 131, 123-139.
7. Prasch, A. L., Tanguay, R. L., Mehta, V., Heideman, W., and Peterson, R. E. (2006). Identification of zebrafish ARNT1 homologs: 2,3,7,8-tetrachlorodibenzo-p-dioxin toxicity in the developing zebrafish requires ARNT1. Mol. Pharmacol. 69(3), 776-787.
8. Safe, S. (1994). Polychlorinated biphenyls (PCBs): Environmental impact, biochemical and toxic responses, and implications for risk assessment. Critical Reviews in Toxicology 24(2), 87-149.
Abnet, C.C.; Tanguay, R.L.; Heideman, W.; Peterson, R.E. 1999. Transactivation activity of human, zebrafish, and rainbow trout aryl hydrocarbon receptors expressed in COS-7 cells: Greater insight into species differences in toxic potency of polychlorinated dibenzo-p-dioxin, dibenzofuran, and biphenyl congeners. Toxicol. Appl. Pharmacol. 159, 41-51.
Andreasen, E.A.; Hahn, M.E.; Heideman, W.; Peterson, R.E.; Tanguay, R.L. 2002. The zebrafish (Danio rerio) aryl hydrocarbon receptor type 1 is a novel vertebrate receptor. Molec. Pharmacol. 62, 234-249.
Andreasen, E.A.; Tanguay, R.L.; Peterson, R.E.; Heideman, W. 2002. Identification of a critical amino acid in the aryl hydrocarbon receptor. J. Biol. Chem. 277 (15), 13210-13218.
Antkiewicz, D.S.; Burns, C.G.; Carney, S.A.; Peterson, R.E.; Heideman, W. 2005. Heart malformation is an early response to TCDD in embryonic zebrafish. Toxicol. Sci. 84, 368-377.
Bak, S.M.; Lida, M.; Hirano, M.; Iwata, H.; Kim, E.Y. 2013. Potencies of red seabream AHR1- and AHR2-mediated transactivation by dioxins: implications of both AHRs in dioxin toxicity. Environ. Sci. Technol. 47 (6), 2877-2885.
Billiard, S.M.; Hahn, M.E.; Franks, D.G.; Peterson, R.E.; Bols, N.C.; Hodson, P.V. (2002). Binding of polycyclic aromatic hydrocarbons (PAHs) to teleost aryl hydrocarbon receptors (AHRs). Comp. Biochem. Physiol. B. Biochem. Mol. Biol. 133 (1), 55-68.
Chen, G.; Bunce, N.J. (2003). Polybrominated diphenyl ethers as Ah receptor agonists and antagonists. Toxicol. Sci. 76 (2), 310-320.
Denison, M.S.; Heath-Pagliuso, S. The Ah receptor: a regulator of the biochemical and toxicological actions of structurally diverse chemicals. Bull. Environ. Contam. Toxicol. 1998, 61 (5), 557-568.
Doering, J.A.; Tang, S.; Peng, H.; Eisner, B.K.; Sun, J.; Giesy, J.P.; Wiseman, S.; Hecker, M. 2016. High conservation in transcriptomic and proteomic response of white sturgeon to equipotent concentrations of 2,3,7,8-TCDD, PCB 77, and benzo[a]pyrene. Enviro. Sci. Technol. 50 (9), 4826-4835.
Doering, J.A.; Farmahin, R.; Wiseman, S.; Kennedy, S.; Giesy J.P.; Hecker, M. 2014. Functionality of aryl hydrocarbon receptors (AhR1 and AhR2) of white sturgeon (Acipenser transmontanus) and implications for the risk assessment of dioxin-like compounds. Enviro. Sci. Technol. 48, 8219-8226.
Doering, J.A.; Farmahin, R.; Wiseman, S.; Beitel, S.C.; Kennedy, S.W.; Giesy, J.P.; Hecker, M. 2015. Differences in activation of aryl hydrocarbon receptors of white sturgeon relative to lake sturgeon are predicted by identities of key amino acids in the ligand binding domain. Enviro. Sci. Technol. 49, 4681-4689.
Doering, J.A.; Wiseman, S; Beitel, S.C.; Giesy, J.P.; Hecker, M. 2014b. Identification and expression of aryl hydrocarbon receptors (AhR1 and AhR2) provide insight in an evolutionary context regarding sensitivity of white sturgeon (Acipenser transmontanus) to dioxin-like compounds. Aquat. Toxicol. 150, 27-35.
Dougherty EJ, Pollenz RS, editors. ARNT: A Key bHLH/PAS Regulatory Protein Across Multiple Pathways2010.
Drutel, G.; Kathmann, M.; Heron, A.; Schwartz, J.; Arrang, J. (1996). Cloning and selective expression in brain and kidney of ARNT2 homologous to the Ah receptor nuclear translocator (ARNT). Biochem. Biophys. Res. Comm. 225 (2), 333-339.
Farmahin, R.; Crump, D.; O’Brien, J.M.; Jones, S.P.; Kennedy, S.W. (2016). Time-dependent transcriptomic and biochemical responses of 6-formylindolo[3,2-b]carbazole (FICZ) and 2,3,7,8-tetrachlorodibenzo-p-dioxin (TCDD) are explained by AHR activation time. Biochem. Pharmacol. 115 (1), 134-143.
Farmahin, R.; Manning, G.E.; Crump, D.; Wu, D.; Mundy, L.J.; Jones, S.P.; Hahn, M.E.; Karchner, S.I.; Giesy, J.P.; Bursian, S.J.; Zwiernik, M.J.; Fredricks, T.B.; Kennedy, S.W. 2013. Amino acid sequence of the ligand-binding domain of the aryl hydrocarbon receptor 1 predicts sensitivity of wild birds to effects of dioxin-like compounds. Toxicol. Sci. 131 (1), 139-152.
Farmahin, R.; Wu, D.; Crump, D.; Herve, J.C.; Jones, S.P.; Hahn, M.E.; Karchner, S.I.; Giesy, J.P.; Bursian, S.J.; Zwiernik, M.J.; Kennedy, S.W. 2012. Sequence and in vitro function of chicken, ring-necked pheasant, and Japanese quail AHR1 predict in vivo sensitivity to dioxins. Enviro. Sci. Toxicol. 46 (5), 2967-2975.
Gekakis, N., Staknis, D., Nguyen, H.B., Davis, F.C., Wilsbacher, L.D., King, D.P., Takahashi, J.S., Weitz, C.J. 1998. Role of the CLOCK protein in the mammalian circadian mechanism. Science. 280, 1564-1569.
Gu, Y.; Hogenesch, J.B.; Bradfield, C.A. 2000. The PAS superfamily: Sensors of environmental and developmental signals. Annu. Rev. Pharmacol. Toxicol. 40, 519-561.
Hansson, M.C.; Hahn, M.E. 2008. Functional properties of the four Atlantic salmon (Salmo salar) aryl hydrocarbon receptor type 2 (AHR2) isoforms. Aquat. Toxicol. 86, 121-130.
Hasan A, Fischer B. Epithelial cells in the oviduct and vagina and steroid-synthesizing cells in the rabbit ovary express AhR and ARNT. Anat Embryol (Berl). 2003;207(1):9-18.
Hill, A.J.; King-Heiden, T.C.; Heideman, W.; Peterson, R.E. (2009). Potential roles of Arnt2 in zebrafish larval development. Zebrafish. 6 (1), 79-91.
Hirose, K., Morita, M., Ema, M., Mimura, J., Hamada, H., Fujii, H., Saijo, Y., Gotoh, O., Sogawa, K., Fujii-Kuriyama, Y. 1996. cDNA cloning and tissue-specific expression of a novel basic helix-loop-helix/ PAS factor (Arnt2) with close sequence similarity to the aryl hydrocarbon nuclear translocator (Arnt). Mol. Cell. Biol. 16, 1706-1713.
Hoffman, E.C., Reyes, H., Chu, F.F., Sander, F., Conley, L.H., Brooks, B.A., Hankinson, O. 1991. Cloning of a factor required for activity of the Ah (dioxin) receptor. Science. 252, 954-958.
Karchner, S.I.; Powell, W.H.; Hahn, M.E. 1999. Identification and functional characterization of two highly divergent aryl hydrocarbon receptors (AHR1 and AHR2) in the Teleost Fundulus heteroclitus. Evidence for a novel subfamily of ligand-binding basic helix loop helix-Per-ARNT-Sim (bHLH-PAS) factors. J. Biol. Chem. 274, 33814-33824.
Khorram O, Garthwaite M, Golos T. Uterine and ovarian aryl hydrocarbon receptor (AHR) and aryl hydrocarbon receptor nuclear translocator (ARNT) mRNA expression in benign and malignant gynaecological conditions. Molecular Human Reproduction. 2002;8(1):75-80.
Lavine, J.A.; Rowatt, A.J.; Klimova, T.; Whitington, A.J.; Dengler, E.; Beck, C.; Powell, W.H. 2005. Aryl hydrocarbon receptors in the frog Xenopus laevis: two AhR1 paralogs exhibit low affinity for 2,3,7,8-tetrachlorodibenzo-p-dioxin (TCDD). Toxicol. Sci. 88 (1), 60-72.
Lee, J., Kim, E., Iwata, H., Tanabe, S. 2007. Molecular characterization and tissue distribution of aryl hydrocarbon receptor nuclear translocator isoforms, ARNT1 and ARNT2, and identification of novel splice variants in common cormorant (Phalacrocorax carbo). Comp. Biochem. Physiol. C. 145, 379-393.
Lee, J., Kim, E., Iwabuchi, H., Iwata, H. (2011). Molecular and functional characterization of aryl hydrocarbon receptor nuclear translocator 1 (ARNT1) and ARNT2 in chicken (Gallus gallus). Comp. Biochem. Physiol. C. Toxicol. Pharmacol. 153 (3), 269-279.
Mandl, M.; Depping, R. (2014). Hypoxia-inducible aryl hydrocarbon receptor nuclear translocator (ARNT) (HIF-1B): Is it a rare exception? Mol. Med. 20 (1), 215-220.
Murk, A.J.; Legler, J.; Denison, M.S.; Giesy, J.P.; Van De Guchte, C.; Brouwer, A. (1996). Chemical-activated luciferase gene expression (CALUX): A novel in vitro bioassay for Ah receptor active compounds in sediments and pore water. Toxicol. Sci. 33 (1), 149-160.
Oka, K.; Kohno, S.; Ohta, Y.; Guillette, L.J.; Iguchi, T.; Katsu, Y. (2016). Molecular cloning and characterization of the aryl hydrocarbon receptors and aryl hydrocarbon receptor nuclear translocators in the American alligator. Gen. Comp. Endo. 238, 13-22.
Powell, W.H.; Hahn, M.E. (2002). Identification and functional characterization of hypoxia-inducible factor 2a from the estuarine teleost, Fundulus heteroclitus: Interaction of HIF-2a with two ARNT2 splice variants. J. Exp. Zoo. A. 294 (1), 17-29.
Prasch, A.L.; Tanguay, R.L.; Mehta, V.; Heideman, W.; Peterson, R.E. (2006). Identification of zebrafish ARNT1 homologs: 2,3,7,8-tetrachlorodibenzo-p-dioxin toxicity in the developing zebrafish requires ARNT1. Mol. Pharmacol. 69 (3), 776-787.
Prasch, A.L.; Teraoka, H.; Carney, S.A.; Dong, W.; Hiraga, T.; Stegeman, J.J.; Heideman, W.; Peterson, R.E. 2003. Toxicol. Sci. Aryl hydrocarbon receptor 2 mediated 2,3,7,8-tetrachlorodibenzo-p-dioxin developmental toxicity in zebrafish. 76 (1), 138-150.
Shoots, J.; Fraccalvieri, D.; Franks, D.G.; Denison, M.S.; Hahn, M.E.; Bonati, L.; Powell, W.H. 2015. An aryl hydrocarbon receptor from the salamander Ambystoma mexicanum exhibits low sensitivity to 2,3,7,8-tetrachlorodibenzo-p-dioxin. Enviro. Sci. Technol. 49, 6993-7001.
Tanguay, R.L.; Abnett, C.C.; Heideman, W.; Peterson, R.E. 1999. Cloning and characterization of the zebrafish (Danio rerio) aryl hydrocarbon receptor. Biochem. Biophys. Acta. 1444, 35-48.
Tanguay, R.L.; Andreasen, E.; Heideman, W.; Peterson, R.E. (2000). Identification and expression of alternatively spliced aryl hydrocarbon nuclear translocator 2 (ARNT2) cDNAs from zebrafish with distinct functions. BBA. 1494 (1-2), 117-128.
Van den Berg, M.; Birnbaum, L.; Bosveld, A.T.C.; Brunstrom, B.; Cook, P.; Feeley, M.; Giesy, J.P.; Hanberg, A.; Hasegawa, R.; Kennedy, S.W.; Kubiak, T.; Larsen, J.C.; van Leeuwen, R.X.R.; Liem, A.K.D.; Nolt, C.; Peterson, R.E.; Poellinger, L.; Safe, S.; Schrenk, D.; Tillitt, D.; Tysklind, M.; Younes, M.; Waern, F.; Zacharewski, T. Toxic equivalency factors (TEFs) for PCBs, PCDDs, PECDFs for human and wildlife. Enviro. Hlth. Persp. 1998, 106, 775-792.
Van den Berg, M.; Birnbaum, L.S.; Dension, M.; De Vito, M.; Farland, W.; Feeley, M.; Fiedler, H.; Hakansson, H.; Hanberg, A.; Haws, L.; Rose, M.; Safe, S.; Schrenk, D.; Tohyama, C.; Tritscher, A.; Tuomisto, J.; Tysklind, M.; Walker, N.; Peterson, R.E. 2006. The 2005 World Health Organization reevaluation of human and mammalian toxic equivalency factors for dioxins and dioxin-like compounds. Toxicol. Sci. 93 (2), 223-241.
Waller, C.L.; McKinney, J.D. (1992). Comparative molecular field analysis of polyhalogenated dibenzo-p-dioixns, dibenzofurans, and biphenyls. J. Med. Chem. 35, 3660-2666.
Waller, C.; McKinney, J. (1995). Three-dimensional quantitative structure-activity relationships of dioxins and dioxin-like compounds: model validation and Ah receptor characterization. Chem. Res. Toxicol. 8, 847-858.
Wang, G.L., Jiang, B.H., Rue, E.A., Semenza, G.L. 1995. Hypoxia-inducible factor 1 is a basic-helix-loop-helix-PAS heterodimer regulated by cellular O2 tension. Proc. Natl. Acad. Sci. U.S.A. 92, 5510-5514.
Whitlock, J.P.; Okino, S.T.; Dong, L.Q.; Ko, H.S.P.; Clarke Katzenberg, R.; Qiang, M.; Li, W. 1996. Induction of cytochrome P4501A1: a model for analyzing mammalian gene transcription. Faseb. J. 10, 809-818.
Whyte, J.J.; Jung, R.E.; Schmitt, C.J.; Tillitt, D.E. (2008). Ethoxyresorufin-O-deethylase (EROD) activity in fish as a biomarker of chemical exposure. Crit. Rev. Toxicol. 30 (4), 347-570.
Wirgin, I.; Roy, N.K.; Loftus, M.; Chambers, R.C.; Franks, D.G.; Hahn, M.E. 2011. Mechanistic basis of resistance to PCBs in Atlantic tomcod from the Hudson River. Science. 331, 1322-1324.
Jain, S.; Maltepe, E.; Lu, M.M.; Simon, C.; Bradfield, C.A. 1998. Expression of ARNT, ARNT2, HIF1 alpha, HIF2 alpha, and Ah receptor mRNAs in the developing mouse. Mech. Dev. 73, 117-123.
Hasan A, Fischer B. Epithelial cells in the oviduct and vagina and steroid-synthesizing cells in the rabbit ovary express AhR and ARNT. Anat Embryol (Berl). 2003;207(1):9-18.
Khorram O, Garthwaite M, Golos T. Uterine and ovarian aryl hydrocarbon receptor (AHR) and aryl hydrocarbon receptor nuclear translocator (ARNT) mRNA expression in benign and malignant gynaecological conditions. Molecular Human Reproduction. 2002;8(1):75-80.